Target: CDIN1
Organism: Homo sapiens
Identifier: Q9Y2V0
Protein name: CDAN1-interacting nuclease 1

Regulation collected from pathway and interaction resources:
1. AR (Androgen receptor) regulates transcription of CDIN1 [HTRIdb; PMID 20610535]
2. Binding partners, no direction known: ASF1B [HINT, HPRD, IntAct, SPIKE; PMID 17353931, 33961781, 17145710]

Intercellular roles and location: intracellular